Carbon metabolism in the ΔphoR mutant vs WT during AsIII exposure, with mannitol being the initial substrate
Metabolic Responses to Arsenite Exposure Regulated through Histidine Kinases PhoR and AioS in Agrobacterium tumefaciens 5A. Rachel A. Rawle, et al. Microorganisms. 2020 Sep;8(9):1339. PMC7565993, F5

Model of carbon metabolism in the ΔphoR mutant vs WT during AsIII exposure, with mannitol being the initial substrate. Reaction steps were derived from KEGG pathway maps using the most parsimonious routes of metabolite formation, noting that not all enzyme reaction steps are depicted in the model. When multiple intermediates are involved between illustrated metabolites, the number of reactions is shown; i.e., ×3, with the number of intermediates identified shown in parentheses. Green text denotes metabolites increased in abundance; blue text denotes metabolites decreased in abundance. Red dashed vector arrows indicate reactions suggested to be inhibited by AsIII. Transcripts are denoted by AT5A identification number (purple text), with a triangle indication increased expression (←) or decreased expression (↔). Underlined text indicates metabolites or transcripts for which the change in abundance when compared to the WT was the same with or without AsIII.
